CD8B
Organism: Homo sapiens
Identifier: P10966
Protein name: T-cell surface glycoprotein CD8 beta chain

Regulation collected from pathway and interaction resources:
1. Signalling regulators without a cited paper, each inhibits CD8B: CD28, CD80, CD86 [Wang]
2. Signalling regulators without a cited paper, each acts on CD8B: HLA-A [CellChatDB, Wang]; LCK [PhosphoPoint, Wang]
3. Signalling regulators without a cited paper, each activates CD8B: HLA-B, HLA-C, HLA-E, HLA-F, HLA-G [CellChatDB, Wang]
4. AR (Androgen receptor) regulates transcription of CD8B [HTRIdb; PMID 20610535]
5. GATA3 (Trans-acting T-cell-specific transcription factor GATA-3) induces transcription of CD8B [ARACNe-GTEx, DoRothEA-A, HTRI, HTRIdb, TRRUST, DoRothEA confidence A; PMID 11937547]
6. SATB1 (DNA-binding protein SATB1) induces transcription of CD8B [DoRothEA-A, HTRI, HTRIdb, TRRUST, DoRothEA confidence A; PMID 11937547]
7. Binding partners, no direction known: CD3D [HPRD, Wang; PMID 12215456]; CD8A [HPRD, Wang; PMID 10623829, 10809759, 3145195, 9550407]

Intercellular roles and location: cell surface, extracellular, intracellular, ligand, plasma membrane, plasma membrane transmembrane, receptor, secreted, transmembrane, transmembrane predicted